Organism: Pseudomonas aeruginosa PAO1
Location: Unknown
General function: proteolysis
Specific function: peptidase activity

Protein: hypothetical protein (PA3695)